Curated chemical-gene interactions, Comparative Toxicogenomics Database
Organism: Chlorocebus aethiops

Interactions in context:
- ENOX2 results in increased susceptibility to the compound (PMID 15706060)

Compound: Capsaicin (MeSH D002211)
